Causal activity model. Organism: Saccharomyces cerevisiae S288C.

Other statements:
- CPX-572 (located in cytoplasm) [sequence similarity: PMID 10625697]
- CPX-572 (located in nucleus) [sequence similarity: PMID 10625697]
- CPX-573 (located in cytoplasm) [sequence similarity: PMID 10625697]
- CPX-573 (located in nucleus) [sequence similarity: PMID 10625697]
- CPX-574 (located in nucleus) [sequence similarity: PMID 10625697]

Gene products: CPX-572, CPX-573, CPX-574

Model: enabled by CPX-572 Scer